Tolu balsam
Homo sapiens, Comparative Toxicogenomics Database, MeSH C030213

Tolu balsam results in increased activity of protein:
- TRPV1 (PMID 20686244)
